Reaction: D-glucose + D-xylose + (20S)-ginsenoside F1 = ginsenoside R1 + 2 H2O
Mass and charge balanced.

The same reaction in each source database:
- MetaCyc: ginsenoside R1 + 2 H2O => ginsenoside F1 + D-xylopyranose + D-glucopyranose
- ModelSEED: 2 H2O + ginsenoside R1 = D-Glucose + Xylose + Ginsenoside F1

Names: ginsenosidase type IV
EC numbers: 3.2.1.194 (ginsenosidase type IV)
Source identifiers: MetaCyc RXN-14627, ModelSEED rxn47290
MetaNetX MNXR118813
